Xenobiotic degradation in Burkholderia cepacia (Pseudomonas cepacia)

Class: Xenobiotic degradation

Member: NADH:FAD oxidoreductase, gene tftC, UniProt O87008, EC 1.5.1.37
  FADH2 + NAD(+) = FAD + NADH + 2 H(+) [RHEA:30147] PMID:12700257, PMID:19915006
  Function: Reductase component of a two-component system that degrades 2,4,5-trichlorophenol. TftC provides the FADH(2) required by TftD. TftD oxidizes 2,4,5-trichlorophenol (2,4,5-TCP) to 2,5-dichloro-p-benzoquinone, which is chemically reduced to 2,5-dichloro-p-hydroquinone (2,5-DiCHQ). Then, TftD oxidizes the latter to 5-chloro-2-hydroxy-p-benzoquinone.
Member: FADH(2)-dependent monooxygenase TftD, gene tftD, UniProt O87009, EC 1.14.14.-
  Function: Oxygenase component of a two-component system that degrades 2,4,5-trichlorophenol. Uses FADH(2) supplied by TftC to oxidize 2,4,5-trichlorophenol (2,4,5-TCP) to 2,5-dichloro-p-benzoquinone, which is chemically reduced to 2,5-dichloro-p-hydroquinone (2,5-DiCHQ). Then, TftD oxidizes the latter to 5-chloro-2-hydroxy-p-benzoquinone.
